LPS core biosynthesis in Yersinia pestis

Class: Bacterial outer membrane biogenesis

Member: Phosphoheptose isomerase, gene gmhA (YPO3243), UniProt Q8ZBY7, EC 5.3.1.28
  2 D-sedoheptulose 7-phosphate = D-glycero-alpha-D-manno-heptose 7-phosphate + D-glycero-beta-D-manno-heptose 7-phosphate [RHEA:27489]
  Cofactors: Zn(2+)
  Location: Cytoplasm
  Function: Catalyzes the isomerization of sedoheptulose 7-phosphate in D-glycero-D-manno-heptose 7-phosphate.
Member: D-glycero-beta-D-manno-heptose-1,7-bisphosphate 7-phosphatase, gene gmhB (YPO1074), UniProt Q8ZH37, EC 3.1.3.82
  D-glycero-beta-D-manno-heptose 1,7-bisphosphate + H2O = D-glycero-beta-D-manno-heptose 1-phosphate + phosphate [RHEA:28518]
  Cofactors: Mg(2+), Zn(2+)
  Location: Cytoplasm
Member: ADP-L-glycero-D-manno-heptose-6-epimerase, gene hldD (YPO0058), UniProt Q8ZJN4, EC 5.1.3.20
  ADP-D-glycero-beta-D-manno-heptose = ADP-L-glycero-beta-D-manno-heptose [RHEA:17577]
  Cofactors: NADP(+)
Member: Bifunctional protein HldE, gene hldE (YPO0654), UniProt Q8ZI60, EC 2.7.1.167, 2.7.7.70
  D-glycero-beta-D-manno-heptose 7-phosphate + ATP = D-glycero-beta-D-manno-heptose 1,7-bisphosphate + ADP + H(+) [RHEA:27473]
  D-glycero-beta-D-manno-heptose 1-phosphate + ATP + H(+) = ADP-D-glycero-beta-D-manno-heptose + diphosphate [RHEA:27465]
Member: 3-deoxy-D-manno-oct-2-ulosonic acid hydroxylase, gene kdoO (y1812), UniProt Q8CL93, EC 1.14.11.-
  Cofactors: Fe(2+)
  Regulation: Inhibited by EDTA.
  Location: Cell inner membrane; Peripheral membrane protein; Cytoplasmic side
  Function: Dioxygenase involved in the biosynthesis of the core oligosaccharide region of lipopolysaccharide (LPS) (PubMed:21178073). Catalyzes the hydroxylation of the outer 3-deoxy-D-manno-oct-2-ulosonic acid (Kdo) unit of Kdo(2)-lipid A to D-glycero-D-talo-oct-2-ulosonic acid (Ko), leading to the formation of Ko-Kdo-lipid A (PubMed:21178073). The reaction is Fe(2+)/2-oxoglutarate/O(2)-dependent (PubMed:21178073).
  Evidence for the pathway: experimental (PMID:21178073)
